MNXR169135: reaction in the MetaNetX namespace

Reaction: a beta-D-Gal-(1->4)-beta-D-Glc-(1<->1)-Cer(d18:1(4E)) + H2O = D-galactose + a beta-D-glucosyl-(1<->1')-N-acylsphing-4-enine
Not balanced or not checked.
Compounds:
- a beta-D-Gal-(1->4)-beta-D-Glc-(1<->1)-Cer(d18:1(4E)) (MNXM1108011; chebi:17950), C31H56NO13*, charge 0, SMILES [*]C(=O)N[C@@H](CO[C@@H]1O[C@H](CO)[C@@H](O[C@@H]2O[C@H](CO)[C@H](O)[C@H](O)[C@H]2O)[C@H](O)[C@H]1O)[C@H](O)/C=C/CCCCCCCCCCCCC
- H2O (WATER; mnx:WATER), H2O, charge 0, SMILES [H]O[H]
- D-galactose (MNXM1108176; chebi:4139), C6H12O6, charge 0, SMILES OC[C@H]1OC(O)[C@H](O)[C@@H](O)[C@H]1O
- a beta-D-glucosyl-(1<->1')-N-acylsphing-4-enine (MNXM1371166; chebi:22801), C25H46NO8*, charge 0, SMILES [*]C(=O)N[C@@H](CO[C@@H]1O[C@H](CO)[C@@H](O)[C@H](O)[C@H]1O)[C@H](O)/C=C/CCCCCCCCCCCCC

The same reaction in each source database:
- Rhea 48060: a beta-D-Gal-(1->4)-beta-D-Glc-(1<->1)-Cer(d18:1(4E)) + H2O = a beta-D-glucosyl-(1<->1')-N-acylsphing-4-enine + D-galactose
